Relations of Homo sapiens SLCO2B1 in Recon X, through Pathway Commons
The pairs below are inferred automatically from reactions and complexes. Any citations are for those, not for the pair itself.

SLCO2B1 catalyses a step that follows the step catalysed by CA1 [PMID 7574487, 9007731, 9334206, 11101628, 11172051, 11676494 and 2 more]; CA12 [PMID 7574487, 9007731, 9334206, 11101628, 11172051, 11676494 and 2 more]; CA13 [PMID 7574487, 9007731, 9334206, 11101628, 11172051, 11676494 and 2 more]; CA2 [PMID 7574487, 9007731, 9334206, 11101628, 11172051, 11676494 and 2 more]; CA3 [PMID 7574487, 9007731, 9334206, 11101628, 11172051, 11676494 and 2 more]; CA4 [PMID 7574487, 9007731, 9334206, 11101628, 11172051, 11676494 and 2 more]; CA7 [PMID 7574487, 9007731, 9334206, 11101628, 11172051, 11676494 and 2 more]; CA9 [PMID 7574487, 9007731, 9334206, 11101628, 11172051, 11676494 and 2 more]; RRM1 [PMID 9007731, 9334206, 12507753, 14722772]; RRM2 [PMID 9007731, 9334206, 12507753, 14722772]; RRM2B [PMID 9007731, 9334206, 12507753, 14722772]; SLC11A2 [PMID 9007731, 9334206, 11076394, 11076396, 12507753, 14579113]; SLC13A3 [PMID 9007731, 9334206, 11076394, 11076396, 12507753, 14579113]; SLC26A1 [PMID 9007731, 9334206, 12507753, 12759755]; SLC26A11 [PMID 9007731, 9334206, 12507753, 12759755]; SLC26A2 [PMID 9007731, 9334206, 12507753, 12759755]; SLC26A3 [PMID 9007731, 9334206, 12507753, 12759755]; SLC26A7 [PMID 9007731, 9334206, 12507753, 12759755]; SLC26A9 [PMID 9007731, 9334206, 12507753, 12759755]; SLC4A1 [PMID 9007731, 9334206, 11302728, 12027221, 12507753, 14722772]; SLC4A10 [PMID 9007731, 9334206, 12507753, 14722772]; SLC4A2 [PMID 9007731, 9334206, 11302728, 12027221, 12507753, 14722772]; SLC4A7 [PMID 9007731, 9334206, 10993873, 11875267, 12507753, 14722772]; SLC4A8 [PMID 9007731, 9334206, 12507753, 14722772]; SLC4A9 [PMID 9007731, 9334206, 11302728, 12027221, 12507753, 14722772].
SLCO2B1 catalyses a step that follows the step catalysed by SLC7A9 [PMID 9007731, 9334206, 11076394, 11076396, 12507753, 14579113]; SLCO1A2 [PMID 8787677, 9007731, 9334206, 12507753]; SLCO1B1 [PMID 9007731, 9334206, 10358072, 12507753]; SLCO1C1 [PMID 9007731, 9334206, 12507753]; SLCO2A1 [PMID 8787677, 9007731, 9334206, 12507753]; SLCO3A1 [PMID 8787677, 9007731, 9334206, 12507753]; SLCO4A1 [PMID 8787677, 9007731, 9334206, 12507753]; SULT1E1 [PMID 1588921, 8185618, 9007731, 9334206, 11535246, 12507753]; SULT2A1 [PMID 1588921, 9007731, 9334206, 11535246, 12507753].
SLCO2B1 catalyses a step that precedes the step catalysed by ACACA [PMID 9007731, 9334206, 12507753]; ACACB [PMID 9007731, 9334206, 12507753]; CA1 [PMID 7574487, 9007731, 9334206, 11101628, 11172051, 11676494 and 2 more]; CA12 [PMID 7574487, 9007731, 9334206, 11101628, 11172051, 11676494 and 2 more]; CA13 [PMID 7574487, 9007731, 9334206, 11101628, 11172051, 11676494 and 2 more]; CA2 [PMID 7574487, 9007731, 9334206, 11101628, 11172051, 11676494 and 2 more]; CA3 [PMID 7574487, 9007731, 9334206, 11101628, 11172051, 11676494 and 2 more]; CA4 [PMID 7574487, 9007731, 9334206, 11101628, 11172051, 11676494 and 2 more]; CA7 [PMID 7574487, 9007731, 9334206, 11101628, 11172051, 11676494 and 2 more]; CA9 [PMID 7574487, 9007731, 9334206, 11101628, 11172051, 11676494 and 2 more]; CAD [PMID 9007731, 9334206, 12507753]; RRM1 [PMID 9007731, 9334206, 12507753, 14722772]; RRM2 [PMID 9007731, 9334206, 12507753, 14722772]; RRM2B [PMID 9007731, 9334206, 12507753, 14722772]; SLC11A2 [PMID 9007731, 9334206, 11076394, 11076396, 12507753, 14579113]; SLC13A3 [PMID 9007731, 9334206, 11076394, 11076396, 12507753, 14579113]; SLC26A1 [PMID 9007731, 9334206, 12507753, 12759755]; SLC26A11 [PMID 9007731, 9334206, 12507753, 12759755]; SLC26A2 [PMID 9007731, 9334206, 12507753, 12759755]; SLC26A3 [PMID 9007731, 9334206, 12507753, 12759755]; SLC26A7 [PMID 9007731, 9334206, 12507753, 12759755]; SLC26A9 [PMID 9007731, 9334206, 12507753, 12759755]; SLC4A1 [PMID 9007731, 9334206, 11302728, 12027221, 12507753, 14722772]; SLC4A10 [PMID 9007731, 9334206, 12507753, 14722772]; SLC4A2 [PMID 9007731, 9334206, 11302728, 12027221, 12507753, 14722772].
SLCO2B1 catalyses a step that precedes the step catalysed by SLC4A7 [PMID 9007731, 9334206, 10993873, 11875267, 12507753, 14722772]; SLC4A8 [PMID 9007731, 9334206, 12507753, 14722772]; SLC4A9 [PMID 9007731, 9334206, 11302728, 12027221, 12507753, 14722772]; SLC7A9 [PMID 9007731, 9334206, 11076394, 11076396, 12507753, 14579113]; SLCO1A2 [PMID 8787677, 9007731, 9334206, 12507753]; SLCO1B1 [PMID 9007731, 9334206, 10358072, 12507753]; SLCO1C1 [PMID 9007731, 9334206, 12507753]; SLCO2A1 [PMID 8787677, 9007731, 9334206, 12507753]; SLCO3A1 [PMID 8787677, 9007731, 9334206, 12507753]; SLCO4A1 [PMID 8787677, 9007731, 9334206, 12507753]; STS [PMID 2668275, 6957717, 9007731, 9334206, 12507753].
SLCO2B1 controls transport of the chemical dehydroepiandrosterone sulfate(1-) [PMID 9007731, 9334206, 11159893, 12507753]; estrone 3-sulfate(1-) [PMID 9007731, 9334206, 12507753]; hydrogencarbonate [PMID 9007731, 9334206, 12507753].